Regulon: lsr2 regulon
Species: Mycobacterium tuberculosis H37Rv
Database: CoryneRegNet 7
Regulator gene: Rv3597c, iron-regulated H-NS-like protein

Activated targets (4):
- Rv1116, hypothetical protein: site TCTCCAACG, experimental (Minch et al. 2015), PMID 25581030
- lsr2 (Rv3597c), iron-regulated H-NS-like protein: site CGGCGAATCTCTC, experimental (Minch et al. 2015), PMID 25581030
Operon starting at Rv1660
  - pks11 (Rv1665), chalcone synthase: site GTATTTCTCCA, experimental (Minch et al. 2015), PMID 25581030
Operon starting at Rv3109
  - moaD1 (Rv3112), molybdenum cofactor biosynthesis protein MoaD: experimental (Minch et al. 2015), PMID 25581030

Repressed targets (1):
- Rv0320, hypothetical protein: experimental (Minch et al. 2015), PMID 25581030
